EC 1.1.1.8: glycerol-3-phosphate dehydrogenase (NAD+) (BRENDA) (part 7 of 8)

Crystal structure:
- hanging-drop vapor-diffusion method enzyme/NAD+ complex, enzyme/dihydroxyacetonephosphate complex, enzyme/NAD+/dihydroxyacetonephosphate complex; Homo sapiens [Ou 2006]
- homology modeling of structure; Zea mays [Zhao 2018]
- purified GlpD is concentrated to 8 mg/ml and crystallized at 4°C from a solution containing 0.1 M diammonium hydrogen phosphate, 0.1 M Bicine pH 8.5, and 12% w/v PEG 6000. Structure of the native enzyme, structures of enzyme complexed with substrate analogues phosphoenolpyruvate, glyceric acid 2-phosphate, glyceraldehyde-3-phosphate, and product, dihydroxyacetone phosphate; Escherichia coli [Yeh 2008]
- purified recombinant untagged enzyme, hanging drop vapour diffusion method using a reservoir solution consisting of 12% PEG 8000, 0.1 M Tris-HCl, pH 8.5, 0.3 M MgCl2, X-ray diffraction structure determination and analysis at 2.45 A resolution, molecular replacement and modeling; Saccharomyces cerevisiae [Alarcon 2012]

Cloning:
- DNA and amino acid sequence determination and analysis, expression of His6-tagged enzyme in Escherichia coli strain BL21(DE3); Clonorchis sinensis [Fan 2011]
- expressed in a gpd1DELTAgpd2DELTA double deletion mutant of Saccharomyces cerevisiae; Wickerhamiella versatilis [Mizushima 2016]
- expressed in Escherichia coli BL21(DE3) cells; Dunaliella salina [Cai 2013]
- expressed in Escherichia coli BL21(DE3) pLysS cells; Dunaliella viridis [He 2009b]
- expressed in Escherichia coli BL21(DE3) pLysScells; Dunaliella viridis [He 2009b]
- expressed in Escherichia coli with the maltose-binding protein fusion system; Starmerella magnoliae [Lee 2008]
- expressed in Oryza sativa; Arabidopsis thaliana [Singh 2016]
- expressed in Saccharomyces cerevisiae strain BY4741; Wickerhamiella versatilis [Mizushima 2016]
- expressed in Saccharomyces cerevisiae strain w303-1a; Chlamydomonas reinhardtii [Casais-Molina 2016]
- expression in CHO cells; Homo sapiens [Jeong 2006]
- expression in Escherichia coli BL-21 DE3 as a fusion protein with glutathione S-transferase; Homo sapiens [Ou 2006]
- expression in Saccharomyces cerevisiae; Leishmania major [Guerra 2006]
- expression in Saccharomyces cerevisiae. Although the gene is functional in Saccharomyces cerevisiae, its heterologous expression is not efficient, suggesting that the regulatory mechanism may not be shared by Debaryomyces hansenii and Saccharomyces cerevisiae; Debaryomyces hansenii [Thome 2005]
- gene Cagpd1, DNA and amino acid sequence determination and analysis, phylogenetic analysis, the intronless genes Cagpd1 and Cagpd2, encoding the two isozymes of the organism, are both predicted to encode a 378 amino acid polypeptide, and the deduced amino acid sequences mutually show 76% identity. Genes Cagpd1 and Cagpd2 are located tandemly in a locus of genomic DNA within a 262 bp interval. Recombinant expression in the Sacchhyromyces cerevisiae strain BY4741 gpd1DELTAgpd2DELTA double mutant; Wickerhamiella versatilis [Mizushima 2016]
- gene Cagpd2, DNA and amino acid sequence determination and analysis, phylogenetic analysis, the intronless genes Cagpd1 and Cagpd2, encoding the two isozymes of the organism, are both predicted to encode a 378 amino acid polypeptide, and the deduced amino acid sequences mutually show 76% identity. Genes Cagpd1 and Cagpd2 are located tandemly in a locus of genomic DNA within a 262 bp interval. Recombinant expression in the Sacchhyromyces cerevisiae strain BY4741 gpd1DELTAgpd2DELTA double mutant; Wickerhamiella versatilis [Mizushima 2016]
- gene GPD1, quantitative real-time PCR expression analysis; Saccharomyces cerevisiae, Saccharomyces kudriavzevii [Oliveira 2014]
- gene GPDH1, DNA and amino acid sequence determination and analysis, sequence comparisons and phylogenetic analysis, recombinant expression of His-tagged enzyme in Escherichia coli strain BL21(DE3); Dunaliella salina [Cai 2013]
- gene SFD1, overexpression of the enzyme under the control of the maize ubiquitin promoter in Oryza sativa Japonica rice cultivar TP309 chloroplasts by transformation of embryogenic calli using Agrobacterium tumefaciens strain LBA4404, SFD1-GFP localization in rice leaf sheath cells; Arabidopsis thaliana [Singh 2016]
- gene YDL022W, phylogenetic analysis, expression in Escherichia coli strain BL21; Saccharomyces cerevisiae [Alarcon 2012]
- genes CrGPDH1, CrGPDH2, and CrGPDH3, DNA and amino acid sequence determination and analysis, phylogenetic analysis; Chlamydomonas reinhardtii [Herrera-Valencia 2012]
- GPD1, phylogenetic analysis, relative quantitative real-time PCR, expression of GFP-tagged GPD1 in PK-15 cells; Sus scrofa [Gao 2011]
- recombinant in Escherichia coli; Leishmania mexicana, Trypanosoma brucei [Marche 2000, Kohl 1996]

Purification:
- 2 allelic forms of the enzyme; Drosophila melanogaster [Collier 1976]
- 2 isozymes; Spinacia oleracea, Debaryomyces hansenii [Gee 1988, Nilsson 1990]
- 2 isozymes with distinct isoelectric points in brain; Oryctolagus cuniculus [Kornbluth 1979]
- 3 allelic forms distinguishable by electrophoresis; Drosophila virilis [Narise 1980]
- 3 isozymes in adults and 1 in larvae, distinct in isoelectric focusing; Drosophila melanogaster [Niesel 1980]
- 3 isozymes, product of the same gene mapped to left arm of chromosome II, isozyme 1: flight muscle, isozyme 3: larval and adult fat body, isozyme 2: heterodimer of 1 and 3; Drosophila melanogaster [Niesel 1982]
- 4 isozymes in testes and 5 isozymes in liver, distinct in isoelectric focusing; Coturnix japonica [Yamada 1972]
- 6 to 8 isozymes of bumblebee flight muscle enzyme; Bombus sp. [Fink 1975]
- affinity chromatography; Saccharomyces cerevisiae, Drosophila melanogaster, Spinacia oleracea, Homo sapiens [Albertyn 1992, Collier 1976, Santora 1979, Niesel 1980, Niesel 1982, Merkel 1982, Zolnierowicz 1986, Koekemoer 1995]
- dye-affinity chromatography; Chlamydomonas reinhardtii [Kloeck 1989]
- GSTrap column chromatography; Dunaliella viridis [He 2009b]
- hydroxyapatite column chromatography, CM-column chromatography, and Cibacron blue affinity column chromatography; Urocitellus richardsonii [Ruberto 2016]
- ion-exchange chromatography combined with affinity elution, 2 isozymes that differ in charge by analytical PAGE; Rattus norvegicus [McGinnis 1974]
- native enzyme 50fold and 176fold from liver and muscle, respectively, by anion exchange chromatography, gel filtration, and affinity chromatography; Cynomys ludovicianus [de la Roche 2012]
- native enzyme from liver cell extract of euthermic and hibernating animals 272.5-273.5fold by hydroxyapatite chromatography, buffer exchange gel filtration, cation exchange chromatography, affinity chromatography, and ultrafiltration; Urocitellus richardsonii [Ruberto 2016]
- preparative isoelectric focusing; Oryctolagus cuniculus [Warkentin 1973]
- recombinant enzyme from Escherichia coli strain BL21 by anion exchange chromatography to over 95% purity; Saccharomyces cerevisiae [Alarcon 2012]
- recombinant His6-tagged enzyme from Escherichia coli strain BL21(DE3) by nickel affinity chromatography; Clonorchis sinensis [Fan 2011]
- sequential affinity chromatography; Oryctolagus cuniculus [McLoughlin 1978]
- several isozymes, distinct in isoelectric points; Oryctolagus cuniculus [Ostro 1977, McLoughlin 1978]

Application:
- biotechnology (deletion of the NAD+-dependent glycerol-3-phosphate dehydrogenase gene in an industrial ethanol-producing strain and expression of either the non-phosphorylating NADP+-dependent glyceraldehyde-3-phosphate dehydrogenase from Bacillus cereus, strain AG2A, or the NADP+-dependent glyceraldehyde-3-phosphate dehydrogenase GAPDH from Kluyveromyces lactis, strain AG2B, in the deletion strain. Recombinant strain AG2A exhibits a 48.70% decrease in glycerol production and a 7.60% increase in ethanol yield relative to the amount of substrate consumed, while recombinant strain AG2B exhibits a 52.90% decrease in glycerol production and a 7.34% increase in ethanol yield relative to the amount of substrate consumed, compared with the wild-type strain. The maximum specific growth rates of the recombinant AG2A and AG2B are higher than that of the gpd2 deletion strain and are indistinguishable compared with the wild-type strain in anaerobic batch fermentations); Saccharomyces cerevisiae [Guo 2011]
- food industry (potential use of Saccharomyces cerevisiae-Saccharomyces kudriavzevii hybrids in the wine industry where glycerol content is an important quality parameter); Saccharomyces cerevisiae, Saccharomyces kudriavzevii [Oliveira 2014]
- medicine (pomolic acid suppresses the increase in GPDH activity in adipocytes when 3T3-L1 cells are treated with pomolic acid during culture in an insulin-containing medium after induction of differentiation. Pomolic acid promotes an increase in GPDH activity in differentiated 3T3-L1 adipocytes when these cells are treated with pomolic acid during culture in the differentiation medium); Mus musculus [Izuchi 2021]
- medicine (the hyperthyroid status leads to a significant decrease and the hypothyroid status to a significant increase of both enzyme amount and activity in both female and male animals. The euthyroid and hyperthyroid females show a higher activity and the hyperthyroid females also show a higher enzyme amount in comparison with male animals, while the hypothyroid animals show low levels in both sexes. The enzyme-dependent oxygen consumption of freshly isolated liver mitochondria from hyperthyroid animals is higher compared with euthyroid animals, and is activated bycoenzyme Q analogue idebenone, in both euthyroid and hyperthyroid rats. Determination of enzyme amount and activity can serve as an additional criterion for the evaluation of the thyroid hormone status); Rattus norvegicus [Rauchova 2011]
- medicine (the mRNA expression level of glycerol-3-phosphate dehydrogenase (GPD1) is significantly downregulated in human breast cancer patients. Patients with reduced GPD1 expression exhibit poorer overall metastatic relapse-free survival. The reduced expression of GPD1 is an independent predictor of overall survival in oestrogen receptor-positive and nodal-negative breast cancer patients. GPD1 is a direct target of miR-370, which is significantly upregulated in human breast cancer. Exogenous expression of GPD1 in MCF-7 and MDA-MB-231 breast cancer cells significantly inhibits cell proliferation, migration, and invasion); Homo sapiens [Zhou 2017]
- nutrition (green tea catechin (-)-epigallocatechin-3-gallate is a noncompetitive inhibitor of glycerol-3-phosphate dehydrogenase); Oryctolagus cuniculus [Kao 2010]
- nutrition (yeast strains overexpressing glycerol-3-phosphate dehydrogenase may be used to produce wine with decreased ethanol content); Saccharomyces cerevisiae [Cambon 2006]
- synthesis (Camelina sativa coexpressing Arabidopsis thaliana diacylglycerol acyltransferase1 (DGAT1) and yeast cytosolic glycerol-3-phosphate dehydrogenase (GPD1) genes exhibit up to 13% higher seed oil content and up to 52% increase in seed mass compared to wild-type plants. DGAT1- and GDP1-coexpressing lines show significantly higher seed and oil yields on a dry weight basis than the wild-type controls or plants expressing DGAT1 and GPD1 alone. The oil harvest index (g oil per g total dry matter) for DGTA1- and GPD1-coexpressing lines is almost twofold higher as compared to wild type and the lines expressing DGAT1 and GPD1 alone); Saccharomyces cerevisiae [Chhikara 2018]
- synthesis (deletion of the NAD+-dependent glycerol-3-phosphate dehydrogenase gene in an industrial ethanol-producing strain and expression of either the non-phosphorylating NADP+-dependent glyceraldehyde-3-phosphate dehydrogenase from Bacillus cereus, strain AG2A, or the NADP+-dependent glyceraldehyde-3-phosphate dehydrogenase GAPDH from Kluyveromyces lactis, strain AG2B, in the deletion strain. Recombinant strain AG2A exhibits a 48.70% decrease in glycerol production and a 7.60% increase in ethanol yield relative to the amount of substrate consumed, while recombinant strain AG2B exhibits a 52.90% decrease in glycerol production and a 7.34% increase in ethanol yield relative to the amount of substrate consumed, compared with the wild-type strain. The maximum specific growth rates of the recombinant AG2A and AG2B are higher than that of the gpd2 deletion strain and are indistinguishable compared with the wild-type strain in anaerobic batch fermentations); Saccharomyces cerevisiae [Guo 2011]
- synthesis (fermentative production of L-glycerol 3-phosphate utilizing a Saccharomyces cerevisiae strain with an engineered glycerol biosynthetic pathway (strain with deletions in both genes encoding specific L-G3Pases (GPP1 and GPP2) and multicopy overexpression of L-glycerol 3-phosphate dehydrogenase). Up-scaling the process employs fed-batch fermentation with repeated glucose feeding, plus an aerobic growth phase followed by an anaerobic product accumulation phase. This produces a final product titer of about 325 mg total L-glycerol 3-phosphate per liter of fermentation broth); Saccharomyces cerevisiae [Popp 2008]
- synthesis (successful introduction of a glycerol production pathway into Klebseiella pneumoniae by coexpression of genes encoding glycerol-3-phosphate dehydrogenase and glycerol-3-phosphatase (EC 3.1.3.21) organized into the plasmid pUC18K under control of the respective lac promoter. An engineered Klebsiella pneumoniae that can produce glycerol from glucose is achieved. It is still difficult to efficiently produce 1,3-propanediol from glucose. Only 0.58 g/l 1,3-propanediol is produced); Saccharomyces cerevisiae [Zheng 2008]
- synthesis (upon heterologous expression of diacylglycerol acyltransferase DGAT1, glycerol-3-phosphate dehydrogenase GPD1 and DGAT1 + GPD1 in Camelina sativa, increase in triacylglycerol production is limited by utilization of fixed carbon from the source tissues supported by the increase in glycolysis pathway metabolites and decreased transcripts levels of transcription factors controlling fatty acids synthesis, and triacylglycerol accumulation is limited by the activity of lipases/hydrolases that hydrolyze triacylglycerol pool supported by the increase in free fatty acids and monoacylglycerols); Saccharomyces cerevisiae [Abdullah 2018]

Names used:
- (NAD+)-dependent G3pdh; Dunaliella salina [Chen 2011]
- (NAD+)-dependent glycerol-3-phosphate dehydrogenase; Dunaliella salina [Chen 2011]
- 100383152; Zea mays [Zhao 2018]
- alpha glycerophosphate dehydrogenase; Drosophila melanogaster [Carmon 2010]
- Cagpd1; Wickerhamiella versatilis [Mizushima 2016]
- Cagpd1 (isoform); Wickerhamiella versatilis [Mizushima 2016]
- Cagpd1p; Wickerhamiella versatilis [Mizushima 2016]
- Cagpd2; Wickerhamiella versatilis [Mizushima 2016]
- Cagpd2 (isoform); Wickerhamiella versatilis [Mizushima 2016]
- Cagpd2p; Wickerhamiella versatilis [Mizushima 2016]
- cG3PDH; Mus musculus [Hagopian 2008]
- CgGPD; Pichia kudriavzevii [Chen 2008]
- cGPdH; Rattus norvegicus, Oryctolagus cuniculus [Taleux 2009, Orr 2014]
- cytoplasmic NAD-dependent glycerol-3-phosphate dehydrogenase; Rattus norvegicus [Taleux 2009]
- cytosolic GPDH; Oryctolagus cuniculus [Orr 2014]
- DhGPD1; Debaryomyces hansenii, Saccharomyces cerevisiae [Gori 2005]
- G-3-P dehydrogenase; Arabidopsis thaliana [Shen 2006]
- G3P dehydrogenase; Arabidopsis thaliana [Chanda 2008]
- G3PD; Bacillus subtilis [Lakshmanan 2015]
- G3PD1 (isoform); Mortierella alpina [Yang 2017]
- G3PD2 (isoform); Mortierella alpina [Yang 2017]
- G3PD3 (isoform); Mortierella alpina [Yang 2017]
- G3PDH; Oryctolagus cuniculus, Arabidopsis thaliana, Cynomys ludovicianus, Dunaliella salina, Urocitellus richardsonii [Ishijima 2008, Chanda 2008, de la Roche 2012, Chen 2011, Ruberto 2016, Singh 2016, Cai 2013]
- GDM; Mus musculus [Anunciado-Koza 2008]
- GDP2; Saccharomyces cerevisiae [Guo 2011]
- GLPD; Escherichia coli [Yeh 2008]
- GLY1; Arabidopsis thaliana [Singh 2016]
- glycerol 3-phosphate dehydrogenase; Wickerhamiella versatilis, Homo sapiens, Urocitellus richardsonii, Chlamydomonas reinhardtii [Mizushima 2016, Reyes 2016a, Ruberto 2016, Reyes 2016b, Reyes 2016c, Casais-Molina 2016]
- glycerol 3-phosphate dehydrogenase 1; Homo sapiens [Ou 2006]
- glycerol-3-phosphate dehydrogenase; Saccharomyces cerevisiae, Trypanosoma brucei, Leishmania major, Osmerus mordax, Chlamydomonas reinhardtii, Cynomys ludovicianus, Dunaliella salina, Zea mays [Cambon 2006, Guerra 2006, Liebscher 2006, Alarcon 2012, Herrera-Valencia 2012, de la Roche 2012, Chen 2011, Zhao 2018]
- glycerol-3-phosphate dehydrogenase 1; Sus scrofa [Gao 2011]
- GPD; Clonorchis sinensis, Wickerhamiella versatilis, Saccharomyces cerevisiae [Fan 2011, Mizushima 2016, Guadalupe-Medina 2014]
- GPD1; Homo sapiens, Saccharomyces cerevisiae, Starmerella magnoliae, Sus scrofa, Saccharomyces kudriavzevii, Oryctolagus cuniculus [Ou 2006, Cambon 2006, Popp 2008, Lee 2008, Gao 2011, Alarcon 2012, Oliveira 2014, Orr 2014, Chhikara 2018]
- Gpd1p; Wickerhamiella versatilis, Saccharomyces cerevisiae, Saccharomyces kudriavzevii [Mizushima 2016, Oliveira 2014]
- gpd2p; Wickerhamiella versatilis [Mizushima 2016]
- GPDH; Osmerus mordax, Trypanosoma brucei, Leishmania major, Oryctolagus cuniculus, Starmerella magnoliae, Drosophila melanogaster, Mus musculus, Chlamydomonas reinhardtii, Homo sapiens, Zea mays [Driedzic 2006, Guerra 2006, Liebscher 2006, Tsang 2008, Lee 2008, Eanes 2009, He 2009a, Herrera-Valencia 2012, Reyes 2016a, Reyes 2016b, Reyes 2016c, Zhao 2018]
- GPDH-1; Drosophila melanogaster [Carmon 2010]
- GPDH-1 (isoform); Triatoma infestans [Stroppa 2013, Stroppa 2014]
- GPDH-1 (isozyme GPDH-1 is involved in the flight-muscle metabolism); Triatoma infestans [Mercedes Stroppa 2008]
- GPDH-2 (isoform); Triatoma infestans [Stroppa 2013, Stroppa 2014]
- GPDH-2 (isozyme GPDH-2 provides precursors for lipid biosynthesis in many tissues); Triatoma infestans [Mercedes Stroppa 2008]
- GPDH1; Drosophila melanogaster, Zea mays [Li 2019, Zhao 2018]
- GPDH1 (isozyme); Dunaliella viridis [He 2009b]
- GPDH1 (isozyme, contains an extra phosphoserine phosphatase domain at the N-terminus in addition to C-terminal GPDH domains); Dunaliella viridis [He 2009b]
- GPDH2; Zea mays [Zhao 2018]
- GPDH2 (isoform); Chlamydomonas reinhardtii [Casais-Molina 2016]
- GPDH2 (isozyme); Dunaliella viridis [He 2009b]
- GPDH2 (isozyme, contains an extra phosphoserine phosphatase domain at the N-terminus in addition to C-terminal GPDH domains); Dunaliella viridis [He 2009b]
- GPDH3; Zea mays [Zhao 2018]
- GPDH3 (isoform); Chlamydomonas reinhardtii [Casais-Molina 2016]
- GPDH4; Zea mays [Zhao 2018]
- GPDH5; Zea mays [Zhao 2018]
- GPDH: NAD+ 2 oxidoreductase; Triatoma infestans [Stroppa 2013]
- GPDH: NAD+ 2 oxidorreductase; Triatoma infestans [Mercedes Stroppa 2008, Stroppa 2014]
- GPDHc1; Arabidopsis thaliana [Shen 2006]
- GRMZM2G090747_T01 (gene ID); Zea mays [Zhao 2018]

References:
[Albertyn 1992] Albertyn, J.; Van Tonder, A.; Prior, B.A. Purification and characterization of glycerol-3-phosphate dehydrogenase of Saccharomyces cerevisiae (1992), FEBS Lett., 308, 130-132.
[Yamada 1972] Yamada, M. Studies on L-glycerol-3-phosphate dehydrogenases in Japanese quail, Coturnix coturnix japonica. I. Multiple components and some enzymatic properties of nicotinamide adenine dinucleotide-linked L-glycerol-3-phosphate dehydrogenase from liver and testes (1972), J. Biochem., 72, 1081-1086.
[Warkentin 1973] Warkentin, D.L.; Fondy, T.P. Isolation and characterization of cytoplasmic L-glycerol-3-phosphate dehydrogenase from rabbit renal adipose tissue and its comparison with the skeletal muscle enzyme (1973), Eur. J. Biochem., 36, 97-109.
[McGinnis 1974] McGinnis, J.F.; DeVellis, J. Purification and characterization of rat brain glycerol phosphate dehydrogenase (1974), Biochim. Biophys. Acta, 364, 17-27.
[Fink 1975] Fink, S.C.; Brosemer, R.W. Glycerol-3-phosphate dehydrogenase from the honey bee (1975), Methods Enzymol., 41B, 240-245.
[Collier 1976] Collier, G.E.; Sullivan, D.T.; MacIntyre, R.J. Purification of alpha-glycerophosphate dehydrogenase from Drosophila melanogaster (1976), Biochim. Biophys. Acta, 429, 316-323.
[Ostro 1977] Ostro, M.J.; Fondy, T.P. Isolation and characterization of multiple molecular forms of cytosolic NAD-linked glycerol-3-phosphate dehydrogenase from normal and neoplastic rabbit tissues (1977), J. Biol. Chem., 252, 5575-5583.
[McLoughlin 1978] McLoughlin, D.J.; MacQuarrie, R. Purification and properties of the major isozymic form of cytoplasmic glycerol-3-phosphate dehydrogenase from rabbit liver (1978), Biochim. Biophys. Acta, 527, 204-211.
[Santora 1979] Santora, G.T.; Gee, R.; Tolbert, N.E. Isolation of a sn-glycerol 3-phosphate: NAD oxidoreductase from spinach leaves (1979), Arch. Biochem. Biophys., 196, 403-411.
[Kornbluth 1979] Kornbluth, R.; Tracy, P.S.; Fondy, T.P. Isoenzymic forms of NAD-linked glycerol-3-phosphate dehydrogenase from rabbit brain (1979), Biochim. Biophys. Acta, 568, 273-286.
[Niesel 1980] Niesel, D.W.; Bewley, G.C.; Miller, S.G.; Armstrong, F.B.; Lee, C.Y. Purification and structural analysis of the soluble sn-glycerol-3-phosphate dehydrogenase isozymes in Drosophila melanogaster (1980), J. Biol. Chem., 255, 4073-4080.
[Narise 1980] Narise, S. Purification and biochemical properties of allelic forms of cytoplasmic glycerol-3-phosphate dehydrogenase from Drosophila virilis (1980), Biochim. Biophys. Acta, 615, 289-298.
[Niesel 1982] Niesel, D.W.; Bewley, G.C.; Lee, C.Y.; Armstrong, F.B. sn-Glycerol-3-phospate dehydrogenase (soluble) from Drosophila melanogaster (1982), Methods Enzymol., 89, 296-301.
[Merkel 1982] Merkel, J.R.; Straume, M.; Sajer, S.A.; Hopfer, R.L. Purification and some properties of sn-glycerol-3-phosphate dehydrogenase from Saccharomyces cerevisiae (1982), Anal. Biochem., 122, 180-185.
[Zolnierowicz 1986] Zolnierowicz, S.; Swierczynski, J.; Zelewski, L. Isolation and properties of glycerol-3-phosphate oxidoreductase from human placenta (1986), Eur. J. Biochem., 154, 161-166.
[Gee 1988] Gee, R.W.; Byerrum, R.U.; Gerber, D.W.; Tolbert, N.E. Differential inhibition and activation of two leaf dihydroxyacetone phosphate reductases (1988), Plant Physiol., 87, 379-383.
[Kloeck 1989] Kloeck, G.; Kreuzberg, K. Kinetic properties of a sn-glycerol-3-phosphate dehydrogenase purified from the unicellular alga Chlamydomonas reinhardtii (1989), Biochim. Biophys. Acta, 991, 347-352.
[Nilsson 1990] Nilsson, A.; Adler, L. Purification and characterization of glycerol-3-phosphate dehydrogenase (NAD+) in the salt-tolerant yeast Debaryomyces hansenii (1990), Biochim. Biophys. Acta, 1034, 180-185.
[Marche 2000] Marche, S.; Michels, P.A.M.; Opperdoes, F.R. Comparative study of Leishmania mexicana and trypanosoma brucei NAD-dependent glycerol-3-phosphate dehydrogenase (2000), Mol. Biochem. Parasitol., 106, 83-91.
[Kohl 1996] Kohl, L.; Drmota, T.; Do Thi, C.D.; Callens, M.; Van Beeumen, J.; Opperdoes, F.R.; Michels, P.A.M. Clonig and characterization of the NAD-linked glycerol-3-phosphate dehydrogenase of Trypanosoma brucei brucei and Leishmania mexicana mexicana and expression of the trypanosome enzyme in Escherichia coli (1996), Mol. Biochem. Parasitol., 76, 159-173.
[Koekemoer 1995] Koekemoer, T.C.; Litthauer, D.; Oelofsen, W. Isolation and characterization of adipose tissue glycerol-3-phasphate dehydrogenase (1995), Int. J. Biochem. Cell Biol., 27, 625-632.
[Thome 2005] Thome, P.E. Heterologous expression of glycerol 3-phosphate dehydrogenase gene [DhGPD1] from the osmotolerant yeast Debaryomyces hansenii in Saccharomyces cerevisiae (2005), Curr. Microbiol., 51, 87-90.
[Driedzic 2006] Driedzic, W.R.; Clow, K.A.; Short, C.E.; Ewart, K.V. Glycerol production in rainbow smelt (Osmerus mordax) may be triggered by low temperature alone and is associated with the activation of glycerol-3-phosphate dehydrogenase and glycerol-3-phosphatase (2006), J. Exp. Biol., 209, 1016-1023.
[Ou 2006] Ou, X.; Ji, C.; Han, X.; Zhao, X.; Li, X.; Mao, Y.; Wong, L.L.; Bartlam, M.; Rao, Z. Crystal structures of human glycerol 3-phosphate dehydrogenase 1 (GPD1) (2006), J. Mol. Biol., 357, 858-869.
[Jeong 2006] Jeong, D.W.; Cho, I.T.; Kim, T.S.; Bae, G.W.; Kim, I.H.; Kim, I.Y. Effects of lactate dehydrogenase suppression and glycerol-3-phosphate dehydrogenase overexpression on cellular metabolism (2006), Mol. Cell. Biochem., 284, 1-8.
[Shen 2006] Shen, W.; Wei, Y.; Dauk, M.; Tan, Y.; Taylor, D.C.; Selvaraj, G.; Zou, J. Involvement of a glycerol-3-phosphate dehydrogenase in modulating the NADH/NAD+ ratio provides evidence of a mitochondrial glycerol-3-phosphate shuttle in Arabidopsis (2006), Plant Cell, 18, 422-441.
[Gori 2005] Gori, K.; Mortensen, H.D.; Arneborg, N.; Jespersen, L. Expression of the GPD1 and GPP2 orthologues and glycerol retention during growth of Debaryomyces hansenii at high NaCl concentrations (2005), Yeast, 22, 1213-1222.
[Cambon 2006] Cambon, B.; Monteil, V.; Remize, F.; Camarasa, C.; Dequin, S. Effects of GPD1 overexpression in Saccharomyces cerevisiae commercial wine yeast strains lacking ALD6 genes (2006), Appl. Environ. Microbiol., 72, 4688-4694.
[Guerra 2006] Guerra, D.G.; Decottignies, A.; Bakker, B.M.; Michels, P.A. The mitochondrial FAD-dependent glycerol-3-phosphate dehydrogenase of Trypanosomatidae and the glycosomal redox balance of insect stages of Trypanosoma brucei and Leishmania spp (2006), Mol. Biochem. Parasitol., 149, 155-169.
[Liebscher 2006] Liebscher, R.S.; Richards, R.C.; Lewis, J.M.; Short, C.E.; Muise, D.M.; Driedzic, W.R.; Ewart, K.V. Seasonal freeze resistance of rainbow smelt (Osmerus mordax) is generated by differential expression of glycerol-3-phosphate dehydrogenase, phosphoenolpyruvate carboxykinase, and antifreeze protein genes (2006), Physiol. Biochem. Zool., 79, 411-423.
[Tsang 2008] Tsang, W.Y.; Amyes, T.L.; Richard, J.P. A substrate in pieces: allosteric activation of glycerol 3-phosphate dehydrogenase (NAD+) by phosphite dianion (2008), Biochemistry, 47, 4575-4582.
[Popp 2008] Popp, A.; Nguyen, H.T.; Boulahya, K.; Bideaux, C.; Alfenore, S.; Guillouet, S.E.; Nevoigt, E. Fermentative production of L-glycerol 3-phosphate utilizing a Saccharomyces cerevisiae strain with an engineered glycerol biosynthetic pathway (2008), Biotechnol. Bioeng., 100, 497-505.
[Chen 2008] Chen, X.; Fang, H.; Rao, Z.; Shen, W.; Zhuge, B.; Wang, Z.; Zhuge, J. Cloning and characterization of a NAD(+)-dependent glycerol-3-phosphate dehydrogenase gene from Candida glycerinogenes, an industrial glycerol producer (2008), FEMS Yeast Res., 8, 725-734.
[Zheng 2008] Zheng, Y.; Zhao, L.; Zhang, J.; Zhang, H.; Ma, X.; Wei, D. Production of glycerol from glucose by coexpressing glycerol-3-phosphate dehydrogenase and glycerol-3-phosphatase in Klebsiella pneumoniae (2008), J. Biosci. Bioeng., 105, 508-512.
[Ishijima 2008] Ishijima, S.; Takashima, T.; Ikemura, T.; Izutani, Y. Gymnemic acid interacts with mammalian glycerol-3-phosphate dehydrogenase (2008), Mol. Cell. Biochem., 310, 203-208.
[Chanda 2008] Chanda, B.; Venugopal, S.C.; Kulshrestha, S.; Navarre, D.A.; Downie, B.; Vaillancourt, L.; Kachroo, A.; Kachroo, P. Glycerol-3-phosphate levels are associated with basal resistance to the hemibiotrophic fungus Colletotrichum higginsianum in Arabidopsis (2008), Plant Physiol., 147, 2017-2019.
[Yeh 2008] Yeh, J.I.; Chinte, U.; Du, S. Structure of glycerol-3-phosphate dehydrogenase, an essential monotopic membrane enzyme involved in respiration and metabolism (2008), Proc. Natl. Acad. Sci. USA, 105, 3280-3285.
[Mercedes Stroppa 2008] Mercedes Stroppa, M.; Carriazo, C.; Soria, N.; Pereira, R.; Gerez de Burgos, N.M. Differential tissue and flight developmental expression of glycerol-3-phosphate dehydrogenase isozymes in the Chagas disease vector Triatoma infestans (2008), Am. J. Trop. Med. Hyg., 79, 28-35.
[Hagopian 2008] Hagopian, K.; Ramsey, J.J.; Weindruch, R. Enzymes of glycerol and glyceraldehyde metabolism in mouse liver: effects of caloric restriction and age on activities (2008), Biosci. Rep., 28, 107-115.
[Lee 2008] Lee, D.H.; Kim, M.D.; Ryu, Y.W.; Seo, J.H. Cloning and characterization of CmGPD1, the Candida magnoliae homologue of glycerol-3-phosphate dehydrogenase (2008), FEMS Yeast Res., 8, 1324-1333.
[Eanes 2009] Eanes, W.F.; Merritt, T.J.; Flowers, J.M.; Kumagai, S.; Zhu, C.T. Direct evidence that genetic variation in glycerol-3-phosphate and malate dehydrogenase genes (Gpdh and Mdh1) affects adult ethanol tolerance in Drosophila melanogaster (2009), Genetics, 181, 607-614.
[Anunciado-Koza 2008] Anunciado-Koza, R.; Ukropec, J.; Koza, R.A.; Kozak, L.P. Inactivation of UCP1 and the glycerol phosphate cycle synergistically increases energy expenditure to resist diet-induced obesity (2008), J. Biol. Chem., 283, 27688-27697.
[Taleux 2009] Taleux, N.; Guigas, B.; Dubouchaud, H.; Moreno, M.; Weitzel, J.M.; Goglia, F.; Favier, R.; Leverve, X.M. High expression of thyroid hormone receptors and mitochondrial glycerol-3-phosphate dehydrogenase in the liver is linked to enhanced fatty acid oxidation in Lou/C, a rat strain resistant to obesity (2009), J. Biol. Chem., 284, 4308-4316.
[He 2009a] He, M.L.; Wang, Y.; You, J.S.; Mir, P.S.; McAllister, T.A. Effect of a seaweed extract on fatty acid accumulation and glycerol-3-phosphate dehydrogenase activity in 3T3-L1 adipocytes (2009), Lipids, 44, 125-132.
[He 2009b] He, Y.; Meng, X.; Fan, Q.; Sun, X.; Xu, Z.; Song, R. Cloning and characterization of two novel chloroplastic glycerol-3-phosphate dehydrogenases from Dunaliella viridis (2009), Plant Mol. Biol., 71, 193-205.
[Rauchova 2011] Rauchova, H.; Mracek, T.; Novak, P.; Vokurkova, M.; Soukup, T. Glycerol-3-phosphate dehydrogenase expression and oxygen consumption in liver mitochondria of female and male rats with chronic alteration of thyroid status (2011), Horm. Metab. Res., 43, 43-47.
[Carmon 2010] Carmon, A.; Chien, J.; Sullivan, D.; MacIntyre, R. The alpha glycerophosphate cycle in Drosophila melanogaster V. molecular analysis of alpha glycerophosphate dehydrogenase and alpha glycerophosphate oxidase mutants (2010), J. Hered., 101, 218-224.
[Guo 2011] Guo, Z.P.; Zhang, L.; Ding, Z.Y.; Wang, Z.X.; Shi, G.Y. Improving ethanol productivity by modification of glycolytic redox factor generation in glycerol-3-phosphate dehydrogenase mutants of an industrial ethanol yeast (2011), J. Ind. Microbiol. Biotechnol., 38, 935-943.
[Gao 2011] Gao, Y.Z.; Jiang, Y.; Wu, X.; Bai, C.Y.; Pan, Y.C.; Sun, Y.Z. Molecular characteristics and expression profiles of glycerol-3-phosphate dehydrogenase 1 (GPD1) gene in pig (2011), Mol. Biol. Rep., 38, 1875-1881.
[Kao 2010] Kao, C.C.; Wu, B.T.; Tsuei, Y.W.; Shih, L.J.; Kuo, Y.L.; Kao, Y.H. Green tea catechins: inhibitors of glycerol-3-phosphate dehydrogenase (2010), Planta Med., 76, 694-696.
[Alarcon 2012] Alarcon, D.A.; Nandi, M.; Carpena, X.; Fita, I.; Loewen, P.C. Structure of glycerol-3-phosphate dehydrogenase (GPD1) from Saccharomyces cerevisiae at 2.45 A resolution (2012), Acta Crystallogr. Sect. F, 68, 1279-1283.
[Herrera-Valencia 2012] Herrera-Valencia, V.A.; Macario-Gonzalez, L.A.; Casais-Molina, M.L.; Beltran-Aguilar, A.G.; Peraza-Echeverria, S. In silico cloning and characterization of the glycerol-3-phosphate dehydrogenase (GPDH) gene family in the green microalga Chlamydomonas reinhardtii (2012), Curr. Microbiol., 64, 477-485.
[Fan 2011] Fan, Y.; Wang, X.; Deng, C.; Huang, Y.; Wang, L.; Chen, W.; Liang, C.; Li, X.; Wu, Z.; Yu, X. Molecular cloning, expression, and immunolocalization of the NAD+-dependent glycerol 3-phosphate dehydrogenase (GPD) from Clonorchis sinensis (2011), Parasitol. Res., 109, 621-626.
[de la Roche 2012] de la Roche, M.; Tessier, S.N.; Storey, K.B. Structural and functional properties of glycerol-3-phosphate dehydrogenase from a mammalian hibernator (2012), Protein J., 31, 109-119.
[Chen 2011] Chen, H.; Lao, Y.M.; Jiang, J.G. Effects of salinities on the gene expression of a (NAD+)-dependent glycerol-3-phosphate dehydrogenase in Dunaliella salina (2011), Sci. Total Environ., 409, 1291-1297.
[Mizushima 2016] Mizushima, D.; Iwata, H.; Ishimaki, Y.; Ogihara, J.; Kato, J.; Kasumi, T. Two glycerol 3-phosphate dehydrogenase isogenes from Candida versatilis SN-18 play an important role in glycerol biosynthesis under osmotic stress (2016), J. Biosci. Bioeng., 121, 523-529.
[Lakshmanan 2015] Lakshmanan, M.; Yu, K.; Koduru, L.; Lee, D.Y. In silico model-driven cofactor engineering strategies for improving the overall NADP(H) turnover in microbial cell factories (2015), J. Ind. Microbiol. Biotechnol., 42, 1401-1414.
[Stroppa 2013] Stroppa, M.M.; Lagunas, M.S.; Carriazo, C.S.; Garcia, B.A.; Iraola, G.; Panzera, Y.; Gerez de Burgos, N.M. Differential expression of glycerol-3-phosphate dehydrogenase isoforms in flight muscles of the Chagas disease vector Triatoma infestans (Hemiptera, Reduviidae) (2013), Am. J. Trop. Med. Hyg., 88, 1146-1151.
[Stroppa 2014] Stroppa, M.M.; Carriazo, C.S.; Gerez de Burgos, N.M.; Garcia, B.A. Daily variations in the glycerol-3-phosphate dehydrogenase isoforms expression in Triatoma infestans flight muscles (2014), Am. J. Trop. Med. Hyg., 91, 399-405.
[Reyes 2016a] Reyes, A.C.; Amyes, T.L.; Richard, J.P. Enzyme architecture: a startling role for Asn270 in glycerol 3-phosphate dehydrogenase-catalyzed hydride transfer (2016), Biochemistry, 55, 1429-1432.
[Ruberto 2016] Ruberto, A.A.; Childers, C.L.; Storey, K.B. Purification and properties of glycerol-3-phosphate dehydrogenase from the liver of the hibernating ground squirrel, Urocitellus richardsonii (2016), Comp. Biochem. Physiol. B, 202, 48-55.
[Yang 2017] Yang, H.; Chen, H.; Hao, G.; Mei, T.; Zhang, H.; Chen, W.; Chen, Y. Increased fatty acid accumulation following overexpression of glycerol-3-phosphate dehydrogenase and suppression of beta-oxidation in oleaginous fungus Mortierella alpina (2017), Eur. J. Lipid Sci. Technol., 119, n/a 1600113.
[Reyes 2016b] Reyes, A.C.; Amyes, T.L.; Richard, J.P. Structure-reactivity effects on intrinsic primary kinetic isotope effects for hydride transfer catalyzed by glycerol-3-phosphate dehydrogenase (2016), J. Am. Chem. Soc., 138, 14526-14529.
[Reyes 2016c] Reyes, A.C.; Amyes, T.L.; Richard, J.P. Enzyme architecture: self-assembly of enzyme and substrate pieces of glycerol-3-phosphate dehydrogenase into a robust catalyst of hydride transfer (2016), J. Am. Chem. Soc., 138, 15251-15259.
[Casais-Molina 2016] Casais-Molina, M.; Peraza-Echeverria, S.; Echevarria-Machado, I.; Herrera-Valencia, V. Expression of Chlamydomonas reinhardtii CrGPDH2 and CrGPDH3 cDNAs in yeast reveals that they encode functional glycerol-3-phosphate dehydrogenases involved in glycerol production and osmotic stress tolerance (2016), J. Appl. Phycol., 28, 219-226.
[Singh 2016] Singh, V.; Singh, P.K.; Siddiqui, A.; Singh, S.; Banday, Z.Z.; Nandi, A.K. Over-expression of Arabidopsis thaliana SFD1/GLY1, the gene encoding plastid localized glycerol-3-phosphate dehydrogenase, increases plastidic lipid content in transgenic rice plants (2016), J. Plant Res., 129, 285-293.
[Guadalupe-Medina 2014] Guadalupe-Medina, V.; Metz, B.; Oud, B.; van Der Graaf, C.M.; Mans, R.; Pronk, J.T.; van Maris, A.J. Evolutionary engineering of a glycerol-3-phosphate dehydrogenase-negative, acetate-reducing Saccharomyces cerevisiae strain enables anaerobic growth at high glucose concentrations (2014), Microb. Biotechnol., 7, 44-53.
[Cai 2013] Cai, M.; He, L.H.; Yu, T.Y. Molecular clone and expression of a NAD+-dependent glycerol-3-phosphate dehydrogenase isozyme gene from the halotolerant alga Dunaliella salina (2013), PLoS ONE, 8, e62287.
[Oliveira 2014] Oliveira, B.M.; Barrio, E.; Querol, A.; Perez-Torrado, R. Enhanced enzymatic activity of glycerol-3-phosphate dehydrogenase from the cryophilic Saccharomyces kudriavzevii (2014), PLoS ONE, 9, e87290.
[Orr 2014] Orr, A.L.; Ashok, D.; Sarantos, M.R.; Ng, R.; Shi, T.; Gerencser, A.A.; Hughes, R.E.; Brand, M.D. Novel inhibitors of mitochondrial sn-glycerol 3-phosphate dehydrogenase (2014), PLoS ONE, 9, e89938.
[Chhikara 2018] Chhikara, S.; Abdullah, H.M.; Akbari, P.; Schnell, D.; Dhankher, O.P. Engineering Camelina sativa (L.) Crantz for enhanced oil and seed yields by combining diacylglycerol acyltransferase1 and glycerol-3-phosphate dehydrogenase expression (2018), Plant Biotechnol. J., 16, 1034-1045 .
[Izuchi 2021] Izuchi, R.; Katsuki, T. Pomolic acid in persimmon peel suppresses the increase in glycerol-3 phosphate dehydrogenase activity in 3T3-L1 adipocytes (2021), Biosci. Biotechnol. Biochem., 85, 691-696 .
[Abdullah 2018] Abdullah, H.M.; Chhikara, S.; Akbari, P.; Schnell, D.J.; Pareek, A.; Dhankher, O.P. Comparative transcriptome and metabolome analysis suggests bottlenecks that limit seed and oil yields in transgenic Camelina sativa expressing diacylglycerol acyltransferase 1 and glycerol-3-phosphate dehydrogenase (2018), Biotechnol. Biofuels, 11, 335 .
[Li 2019] Li, H.; Rai, M.; Buddika, K.; Sterrett, M.; Luhur, A.; Mahmoudzadeh, N.; Julick, C.; Pletcher, R.; Chawla, G.; Gosney, C.; Burton, A.; Karty, J.; Montooth, K.; Sokol, N.; Tennessen, J. Lactate dehydrogenase and glycerol-3-phosphate dehydrogenase cooperatively regulate growth and carbohydrate metabolism during Drosophila melanogaster larval development (2019), Development, 146, dev175315 .
[Zhou 2017] Zhou, C.; Yu, J.; Wang, M.; Yang, J.; Xiong, H.; Huang, H.; Wu, D.; Hu, S.; Wang, Y.; Chen, X.Z.; Tang, J. Identification of glycerol-3-phosphate dehydrogenase 1 as a tumour suppressor in human breast cancer (2017), Oncotarget, 8, 101309 .
[Zhao 2018] Zhao, Y.; Li, X.; Wang, F.; Zhao, X.; Gao, Y.; Zhao, C.; He, L.; Li, Z.; Xu, J. Glycerol-3-phosphate dehydrogenase (GPDH) gene family in Zea mays L. Identification, subcellular localization, and transcriptional responses to abiotic stresses (2018), PLoS ONE, 13, e0200357 .